Curated chemical-gene interactions, Comparative Toxicogenomics Database
Organism: Ovis aries

Effects on cell and tissue processes:
- neohesperidin inhibits the reaction [the compound inhibits the reaction [[bisphenol A results in decreased myotube differentiation] which results in decreased expression of and results in decreased phosphorylation of AKT1 protein]], in Umbilical Cord, Mesenchymal Stem Cells, Cells, Cultured (PMID 39083871)
- neohesperidin inhibits the reaction [the compound inhibits the reaction [[bisphenol A results in decreased myotube differentiation] which results in decreased expression of and results in decreased phosphorylation of RHOA protein]], in Umbilical Cord, Mesenchymal Stem Cells, Cells, Cultured (PMID 39083871)
- neohesperidin promotes the reaction [the compound inhibits the reaction [[bisphenol A results in decreased myotube differentiation] which results in decreased expression of and results in decreased phosphorylation of IGF1R protein]], in Umbilical Cord, Mesenchymal Stem Cells, Cells, Cultured (PMID 39083871)
- the compound inhibits the reaction [[bisphenol A results in decreased myotube differentiation] which results in decreased expression of and results in decreased phosphorylation of AKT1 protein], in Umbilical Cord, Mesenchymal Stem Cells, Cells, Cultured (PMID 39083871)
- the compound inhibits the reaction [[bisphenol A results in decreased myotube differentiation] which results in decreased expression of and results in decreased phosphorylation of IGF1R protein], in Umbilical Cord, Mesenchymal Stem Cells, Cells, Cultured (PMID 39083871)
- the compound inhibits the reaction [[bisphenol A results in decreased myotube differentiation] which results in decreased expression of and results in decreased phosphorylation of RHOA protein], in Umbilical Cord, Mesenchymal Stem Cells, Cells, Cultured (PMID 39083871)

Compound: picropodophyllin (MeSH C415032)
